Involvement of the autophagy pathway in the phospholipids of exosomes from LnCap cells (Lipid Pathway Enrichment Analysis, LIPEA)
Changes in phospholipid metabolism in exosomes of hormone-sensitive and hormone-resistant prostate cancer cells. Xianlin Yi, et al. J Cancer. 2021;12(10):2893-2902. PMC8040901, F2

Involvement of the autophagy pathway in the phospholipids of exosomes from LnCap cells (Lipid Pathway Enrichment Analysis, LIPEA). Copyright from the Lipid Pathway Enrichment Analysis (LIPEA). Created by Biomedical Cybernetics Group, https://lipea.biotec.tu-dresden.de/analyze.

Text mining of the figure suggests these Homo sapiens genes: ATG13, ATG12, ATG5, ATG7
